a ganglioside GT3 (d18:1(4E)) + UDP-N-acetyl-alpha-D-galactosamine = a ganglioside GT2 (d18:1(4E)) + UDP + H(+)
Rhea reaction RHEA:47580

Left side:
- a ganglioside GT3 (d18:1(4E)) [α-N-acetylneuraminosyl-(2→8)-α-N-acetylneuraminosyl-(2→8)-α-N-acetylneuraminosyl-(2→3)-β-D-galactosyl-(1→4)-β-D-glucosyl-(1↔1')-N-acylsphingosine(3−)]: CHEBI:78438; formula C64H104N4O37R, charge -3; SMILES *C(=O)N[C@@H](CO[C@@H]1O[C@H](CO)[C@@H](O[C@@H]2O[C@H](CO)[C@H](O)[C@H](O[C@]3(C(=O)[O-])C[C@H](O)[C@@H](NC(C)=O)[C@H]([C@H](O)[C@@H](CO)O[C@]4(C(=O)[O-])C[C@H](O)[C@@H](NC(C)=O)[C@H]([C@H](O)[C@@H](CO)O[C@]5(C(=O)[O-])C[C@H](O)[C@@H](NC(C)=O)[C@H]([C@H](O)[C@H](O)CO)O5)O4)O3)[C@H]2O)[C@H](O)[C@H]1O)[C@H](O)/C=C/CCCCCCCCCCCCC
- UDP-N-acetyl-alpha-D-galactosamine [UDP-N-acetyl-α-D-galactosamine(2−)]: CHEBI:67138; formula C17H25N3O17P2, charge -2; SMILES CC(=O)N[C@H]1[C@@H](OP(=O)([O-])OP(=O)([O-])OC[C@H]2O[C@@H](n3ccc(=O)[nH]c3=O)[C@H](O)[C@@H]2O)O[C@H](CO)[C@H](O)[C@@H]1O
Right side:
- a ganglioside GT2 (d18:1(4E)) [β-GalNAc-(1→4)-[α-Neu5Ac-(2→8)-α-Neu5Ac-(2→8)-α-Neu5Ac-(2→3)]-β-Gal-(1→4)-β-Glc-(1→1')-Cer(3−)]: CHEBI:87788; formula C72H117N5O42R, charge -3; SMILES *C(=O)N[C@@H](CO[C@@H]1O[C@H](CO)[C@@H](O[C@@H]2O[C@H](CO)[C@H](O[C@@H]3O[C@H](CO)[C@H](O)[C@H](O)[C@H]3NC(C)=O)[C@H](O[C@]3(C(=O)[O-])C[C@H](O)[C@@H](NC(C)=O)[C@H]([C@H](O)[C@@H](CO)O[C@]4(C(=O)[O-])C[C@H](O)[C@@H](NC(C)=O)[C@H]([C@H](O)[C@@H](CO)O[C@]5(C(=O)[O-])C[C@H](O)[C@@H](NC(C)=O)[C@H]([C@H](O)[C@H](O)CO)O5)O4)O3)[C@H]2O)[C@H](O)[C@H]1O)[C@H](O)/C=C/CCCCCCCCCCCCC
- UDP [UDP(3−)]: CHEBI:58223; formula C9H11N2O12P2, charge -3; SMILES O=c1ccn([C@@H]2O[C@H](COP(=O)([O-])OP(=O)([O-])[O-])[C@@H](O)[C@H]2O)c(=O)[nH]1
- H(+) [hydron]: CHEBI:15378; formula H, charge 1; SMILES [H+]
Reaction SMILES (left to right): *C(=O)N[C@@H](CO[C@@H]1O[C@H](CO)[C@@H](O[C@@H]2O[C@H](CO)[C@H](O)[C@H](O[C@]3(C(=O)[O-])C[C@H](O)[C@@H](NC(C)=O)[C@]([H])([C@H](O)[C@@H](CO)O[C@]4(C(=O)[O-])C[C@H](O)[C@@H](NC(C)=O)[C@]([H])([C@H](O)[C@@H](CO)O[C@]5(C(=O)[O-])C[C@H](O)[C@@H](NC(C)=O)[C@]([H])([C@H](O)[C@H](O)CO)O5)O4)O3)[C@H]2O)[C@H](O)[C@H]1O)[C@H](O)/C=C/CCCCCCCCCCCCC.CC(=O)N[C@H]1[C@@H](OP(=O)([O-])OP(=O)([O-])OC[C@H]2O[C@@H](N3C=CC(=O)NC3=O)[C@H](O)[C@@H]2O)O[C@H](CO)[C@H](O)[C@@H]1O>>*C(=O)N[C@@H](CO[C@@H]1O[C@H](CO)[C@@H](O[C@@H]2O[C@H](CO)[C@H](O[C@@H]3O[C@H](CO)[C@H](O)[C@H](O)[C@H]3NC(C)=O)[C@H](O[C@]3(C(=O)[O-])C[C@H](O)[C@@H](NC(C)=O)[C@]([H])([C@H](O)[C@@H](CO)O[C@]4(C(=O)[O-])C[C@H](O)[C@@H](NC(C)=O)[C@]([H])([C@H](O)[C@@H](CO)O[C@]5(C(=O)[O-])C[C@H](O)[C@@H](NC(C)=O)[C@]([H])([C@H](O)[C@H](O)CO)O5)O4)O3)[C@H]2O)[C@H](O)[C@H]1O)[C@H](O)/C=C/CCCCCCCCCCCCC.O=C1C=CN([C@@H]2O[C@H](COP(=O)([O-])OP(=O)([O-])[O-])[C@@H](O)[C@H]2O)C(=O)N1.[H+]
Status: approved, chemically balanced.
Cross-references: MetaCyc RXN-18294
Specific form of: a ganglioside GT3 + UDP-N-acetyl-alpha-D-galactosamine = a ganglioside GT2 + UDP + H(+) (RHEA:77443)

Enzymes curated in Swiss-Prot (3 proteins, 3 organisms):
- Rattus norvegicus (Rat): B4galnt1, Beta-1,4 N-acetylgalactosaminyltransferase 1 (Q10468; physiological direction left-to-right; experimental; PMID:1606358)
- Homo sapiens (Human): B4GALNT1, Beta-1,4 N-acetylgalactosaminyltransferase 1 (Q00973; physiological direction left-to-right; by similarity)
- Mus musculus (Mouse): B4galnt1, Beta-1,4 N-acetylgalactosaminyltransferase 1 (Q09200; physiological direction left-to-right; by similarity)

Literature: PMID:1606358
